Organism: Glaesserella parasuis serovar 5 (strain SH0165) (Haemophilus parasuis)

Sub-pathway: 4-methyl-5-(2-phosphoethyl)-thiazole from 5-(2-hydroxyethyl)-4-methylthiazole
Step 1 of 1: Hydroxyethylthiazole kinase, gene thiM (HAPS_1841), UniProt B8F7P4, EC 2.7.1.50
  5-(2-hydroxyethyl)-4-methylthiazole + ATP = 4-methyl-5-(2-phosphooxyethyl)-thiazole + ADP + H(+) [RHEA:24212]
  Cofactors: Mg(2+)
  Function: Catalyzes the phosphorylation of the hydroxyl group of 4-methyl-5-beta-hydroxyethylthiazole (THZ).
  Evidence for the pathway: by sequence model

Pathway: thiamine diphosphate biosynthesis (cofactor biosynthesis) in Glaesserella parasuis serovar 5 (strain SH0165) (Haemophilus parasuis).
